MNXR172505: 3alpha-hydroxysteroid 3-dehydrogenase (Si-specific)

Reaction: NADH (MNXM10) + H(+) (MNXM1) + 2-(1-Imidazolyl)-1-(4-methoxyphenyl)-2-methyl-1-propanone (MNXM819771) = 1-(4-Methoxyphenyl)-2-methyl-2-(1H-imidazol-1-yl)-1-propanol (MNXM819772) + NAD(+) (MNXM8)
Mass and charge balanced.
EC numbers: 1.1.1.50 (3alpha-hydroxysteroid 3-dehydrogenase (Si-specific))

The same reaction in each source database:
- SABIO-RK 14669: NADH + H+ + 2-(1-Imidazolyl)-1-(4-methoxyphenyl)-2-methyl-1-propanone = NAD+ + 1-(4-Methoxyphenyl)-2-methyl-2-(1H-imidazol-1-yl)-1-propanol
